MNXR185276: reaction in the MetaNetX namespace

Reaction: NADP(+) + an [L-cysteine desulfurase] + a long-chain fatty aldehyde = NADPH + LuxE-long-chain-fatty-acyl-L-cysteine
Not balanced or not checked.
Compounds:
- NADP(+) (MNXM5; chebi:58349), C21H25N7O17P3, charge -3, SMILES NC(=O)C1=CC=C[N+]([C@@H]2O[C@H](COP(=O)([O-])OP(=O)([O-])OC[C@H]3O[C@@H](N4C=NC5=C4N=CN=C5N)[C@H](OP(=O)([O-])[O-])[C@@H]3O)[C@@H](O)[C@H]2O)=C1
- an [L-cysteine desulfurase] (MNXM6308; metacycM:L-Cysteine-Desulfurases), C3H5NOS*2, charge 0, SMILES [*]N[C@@H](CS)C([*])=O
- a long-chain fatty aldehyde (MNXM726973; metacycM:Long-Chain-Aldehydes), C13H25O*, charge 0, SMILES [*]CCCCCCCCCCCCC=O
- NADPH (MNXM738702; chebi:57783), C21H26N7O17P3, charge -4, SMILES NC(=O)C1=CN([C@@H]2O[C@H](COP(=O)([O-])OP(=O)([O-])OC[C@H]3O[C@@H](N4C=NC5=C4N=CN=C5N)[C@H](OP(=O)([O-])[O-])[C@@H]3O)[C@@H](O)[C@H]2O)C=CC1
- LuxE-long-chain-fatty-acyl-L-cysteine (MNXM744250; seedM:cpd36536), C16H29NO2S*3, charge 1, SMILES [*]CCCCCCCCCCCCC(=O)SC[C@H]([NH2+][*])C([*])=O

The same reaction in each source database:
- ModelSEED rxn43628: NADP + L-Cysteine-Desulfurases + Long-Chain-Aldehydes = NADPH + H+ + LuxE-long-chain-fatty-acyl-L-cysteine
